Reaction: diphosphate (MNXM11) + L-tyrosine-O-adenyl residue (MNXM728692) = ATP (MNXM3) + Glycogenin (MNXM93437)
Not balanced or not checked.
Compounds:
- diphosphate (MNXM11; chebi:33019), HO7P2, charge -3, SMILES [H]OP(=O)([O-])OP(=O)([O-])[O-]
- L-tyrosine-O-adenyl residue (MNXM728692; chebi:83624), C19H20N6O8P*2, charge -1, SMILES [*]N[C@@H](CC1=CC=C(OP(=O)([O-])OC[C@H]2O[C@@H](N3C=NC4=C(N)N=CN=C43)[C@H](O)[C@@H]2O)C=C1)C([*])=O
- ATP (MNXM3; chebi:30616), C10H12N5O13P3, charge -4, SMILES NC1=NC=NC2=C1N=CN2[C@@H]1O[C@H](COP(=O)([O-])OP(=O)([O-])OP(=O)([O-])[O-])[C@@H](O)[C@H]1O
- Glycogenin (MNXM93437; keggC:C01702), C10H10N2O3*2, charge 0, SMILES [*]NC(=O)[C@H](CC1=CC=C(O)C=C1)NC([*])=O

The same reaction in each source database:
- ModelSEED: ATP + GLYCOGENIN = PPi + H+ + Glutamine-synthetase-adenylyl-Tyr

Names: [glutamine synthetase] adenylyltransferase
EC numbers: 2.7.7.42 ([glutamine synthetase] adenylyltransferase)
Source identifiers: ModelSEED rxn47017
MetaNetX MNXR187220
